Curated chemical-gene interactions, Comparative Toxicogenomics Database
Organism: Rattus norvegicus

The compound results in increased expression of protein:
- Cyp1a2, Cyp3a2 (PMID 16000231)

The compound results in decreased expression of protein:
- Cyp2e1 (PMID 16000231)

Interactions in context:
- the compound inhibits the reaction [Streptozocin results in decreased activity of CAT protein] (PMID 30318971)
- the compound inhibits the reaction [Streptozocin results in decreased activity of GPX1 protein] (PMID 30318971)
- the compound inhibits the reaction [Streptozocin results in decreased expression of SLC2A2 protein] (PMID 30318971)
- the compound inhibits the reaction [Streptozocin results in decreased activity of SOD1 protein] (PMID 30318971)

Effects on cell and tissue processes:
- the compound inhibits the reaction [Streptozocin results in increased membrane lipid catabolic process], in Serum (PMID 30318971)
- the compound inhibits the reaction [Streptozocin results in increased response to oxidative stress], in Serum (PMID 30318971)

Compound: allyl methyl sulfide (MeSH C077207)
